A KEGG ortholog group

Functional classification:
- Enzymes > 3. Hydrolases > 3.1  Acting on ester bonds > 3.1.2  Thioester hydrolases > 3.1.2.15  this ortholog
- Peptidases > Cysteine Peptidases > Family C19: ubiquitin-specific protease family

This ortholog is ubiquitin thiolesterase.
KEGG ortholog K01072
EC: 3.1.2.15

Cross-references:
- GO:
